Spef2 (MGI:MGI:2443727)
Organism: Mus musculus
Type: Gene Ontology causal activity model

Annotated activities:
- Spef2 acts causally upstream of or within mucociliary clearance (occurs in trachea epithelium) [mutant phenotype: PMID 24360193]
- Spef2 acts causally upstream of or within mucociliary clearance (occurs in paranasal sinus) [genetic interaction: PMID 32704025]
- Spef2 acts causally upstream of or within epithelial cilium movement involved in extracellular fluid movement [mutant phenotype: PMID 21715716]
- Spef2 acts causally upstream of or within sperm axoneme assembly (occurs in spermatid) [mutant phenotype: PMID 21715716]
- Spef2 acts causally upstream of or within skeletal system morphogenesis [mutant phenotype: PMID 21715716]
- Spef2 acts causally upstream of or within cerebrospinal fluid circulation (occurs in brain; occurs in ependymal cell) [genetic interaction: PMID 32704025]
- Spef2 acts causally upstream of or within respiratory system development [mutant phenotype: PMID 21715716]
- Spef2 acts causally upstream of or within motile cilium assembly (occurs in sperm) [genetic interaction: PMID 32704025]
- Spef2 acts causally upstream of or within mucociliary clearance (occurs in nasal cavity epithelium) [genetic interaction: PMID 32704025]
- Spef2 acts causally upstream of or within spermatogenesis [mutant phenotype: PMID 21715716]
- Spef2 acts causally upstream of or within brain morphogenesis [mutant phenotype: PMID 21715716]
- Spef2 has protein binding; input Ift20 [physical interaction: PMID 19889948]
Other statements:
- Spef2 (located in Golgi apparatus (part of spermatocyte; part of testis)) [direct assay: PMID 19889948]
- Spef2 (located in Golgi apparatus (part of testis; part of spermatid)) [direct assay: PMID 19889948]
- Spef2 (located in cytoplasm) [direct assay: PMID 19889948]
- Spef2 (located in manchette (part of testis; part of spermatid)) [direct assay: PMID 19889948]
- Spef2 (located in sperm midpiece (part of sperm)) [direct assay: PMID 19889948]
- cerebrospinal fluid circulation (occurs in brain) [genetic interaction: PMID 32704025]